DMPK (dystrophia myotonica-protein kinase)
Signalling relations curated in SPIKE. Organism: Homo sapiens.

Interacts with: PLB1 [PMID 15598648]; HSPB2 (IP) [PMID 16713569]; ATXN1 (IP) [PMID 16713569]; PPP1R12A (IP) [PMID 11287000, 16713569]; PLN (Y2H) [PMID 17145710]; ATN1 (IP) [PMID 16713569]; UBQLN4 (IP) [PMID 16713569]; GABARAP (IP) [PMID 16169070, 16713569]; RAF1 (IP) [PMID 16713569]